MNXR153267: coprogen transport via ABC system (periplasm)

Reaction: H(+) (MNXM1) [side 1] + ADP (MNXM40333) [side 1] + coprogen (MNXM726881) [side 1] + phosphate (MNXM9) [side 1] = ATP (MNXM3) [side 1] + coprogen (MNXM726881) [side 2] + H2O (WATER) [side 1]
Mass and charge balanced. Transport between compartments.
Compounds:
- H(+) (MNXM1; mnx:PROTON), H, charge 1, SMILES [H+]
- ADP (MNXM40333; chebi:456216), C10H12N5O10P2, charge -3, SMILES NC1=NC=NC2=C1N=CN2[C@@H]1O[C@H](COP(=O)([O-])OP(=O)([O-])[O-])[C@@H](O)[C@H]1O
- coprogen (MNXM726881; seedM:cpd15437), C35H53FeN6O13, charge 0, SMILES CC(=O)N[C@@H](CCCN([O-])C(=O)/C=C(\C)CCO)C(=O)OCC/C(C)=C/C(=O)N([O-])CCC[C@@H]1NC(=O)[C@H](CCCN([O-])C(=O)/C=C(\C)CCO)NC1=O.[Fe+3]
- phosphate (MNXM9; chebi:43474), HO4P, charge -2, SMILES [H]OP(=O)([O-])[O-]
- ATP (MNXM3; chebi:30616), C10H12N5O13P3, charge -4, SMILES NC1=NC=NC2=C1N=CN2[C@@H]1O[C@H](COP(=O)([O-])OP(=O)([O-])OP(=O)([O-])[O-])[C@@H](O)[C@H]1O
- H2O (WATER; mnx:WATER), H2O, charge 0, SMILES [H]O[H]

The same reaction in each source database:
- ModelSEED rxn08245 (coprogen transport via ABC system (periplasm); CPGNabcpp; coprogen transport via ABC system): H2O [inside] + ATP [inside] + coprogen [outside] = ADP [inside] + Phosphate [inside] + H+ [inside] + coprogen [inside]
